MNXR169268: reaction in the MetaNetX namespace

Reaction: 1,2-dioctanoyl-3-O-[alpha-D-galactosyl-(1->6)-beta-D-galactosyl]-sn-glycerol (MNXM162612) + H2O (WATER) = octanoyl-3-O-[alpha-D-galactosyl-(1->6)-beta-D-galactosyl]-sn-glycerol (MNXM163541) + octanoate (MNXM750)
Not balanced or not checked.
Compounds:
- 1,2-dioctanoyl-3-O-[alpha-D-galactosyl-(1->6)-beta-D-galactosyl]-sn-glycerol (MNXM162612; chebi:90457), C31H56O15, charge 0, SMILES CCCCCCCC(=O)OC[C@H](CO[C@@H]1O[C@H](CO[C@H]2O[C@H](CO)[C@H](O)[C@H](O)[C@H]2O)[C@H](O)[C@H](O)[C@H]1O)OC(=O)CCCCCCC
- H2O (WATER; mnx:WATER), H2O, charge 0, SMILES [H]O[H]
- octanoyl-3-O-[alpha-D-galactosyl-(1->6)-beta-D-galactosyl]-sn-glycerol (MNXM163541; chebi:90768), C15H26O13*2, charge 0, SMILES [*]OC[C@H](CO[C@@H]1O[C@H](CO[C@H]2O[C@H](CO)[C@H](O)[C@H](O)[C@H]2O)[C@H](O)[C@H](O)[C@H]1O)O[*]
- octanoate (MNXM750; chebi:25646), C8H15O2, charge -1, SMILES CCCCCCCC(=O)[O-]

The same reaction in each source database:
- Rhea 48692: 1,2-dioctanoyl-3-O-[alpha-D-galactosyl-(1->6)-beta-D-galactosyl]-sn-glycerol + H2O = octanoyl-3-O-[alpha-D-galactosyl-(1->6)-beta-D-galactosyl]-sn-glycerol + octanoate + H(+)
